Organism: Homo sapiens
Source: CollecTRI2
Regulator class: transcription cofactor
Content: signed links from curated resources and from text mining of abstracts (ExTRI2); counts in brackets are statements of an increase or a decrease

Activated targets (6):
- AR (androgen receptor): ExTRI2; PMID 28212551
- DES (desmin): ExTRI2; PMID 26430214
- GLI1 (GLI family zinc finger 1): ExTRI2 (3 up, 0 down); PMID 32668286
- MYOG (myogenin): ExTRI2 (3 up, 0 down); PMID 29608040, 26430214
- PLAG1 (PLAG1 zinc finger): ExTRI2; PMID 17984071
- UBE2B (ubiquitin conjugating enzyme E2 B): ExTRI2; PMID 21543494

Regulator: DCAF6 (DDB1 and CUL4 associated factor 6)
